Pathway figure: Glucose, the central sugar in life
Paper: Architecture,
Function, Regulation, and Evolution
of α-Glucans Metabolic Enzymes in Prokaryotes. Javier O. Cifuente, et al. Chem Rev. 2024 Apr 24;124(8). PMC11046441, F1
Text mining of the figure suggests these Homo sapiens genes: KCNK1, BPIFA4P, IGBP1, B3GNT2, TUBB3, AP4B1, IGKV3D-20, ADRA1D, GPR162, FGD1

Caption: Glucose, the central sugar in life. (A) Fischer projections of d-glucose (yellow shade), its non-biological occurring stereoisomer l-glucose (red), and the most common monosaccharides, hexoses and pentoses, found in nature. Differences between d-glucose with close related hexoses, d-mannose, d-galactose, and d-fructose, are highlighted in yellow. Note that the orientation of the last stereocenter is responsible for the d- and l-denominations of these sugars. (B) A schematic sequence of reactions of formaldehyde to form glycolaldehyde and subsequent aldoses and ketoses, the so-called formose reactions, that have been proposed as the abiotic origin of sugars. (C) Equilibrium of cyclization of linear d-glucose in solution. Glucose cyclizes, and the hydroxyl group on either position C4 or C5 undergoes an intramolecular reaction with the C1 carbonyl group of the aldehyde. As a result, the product formed is a hemiacetal resulting in either a 5- or 6-membered ring, in which the resulting hydroxyl group could present two orientations α- or β- concerning the ring plane. (D) Reactivity of d-glucose in solution leads to common sugars (i) d-fructose by an enediol rearrangement, and (ii) epimerization to d-mannose via an enolate intermediate. (E) Damaging of d-glucose with proteins, showing the reaction with lysine side chains via Schiff base formation and Amadori rearrangement, which ends in cyclic fructosamine. (F) Structure of common glucose disaccharides, showing maltose and cellobiose reducing disaccharides (grey shade) free anomeric hydroxyl group that can undergo a reducing reaction, while non-reducing disaccharides trehalose and sucrose (blue shade) compromise both anomeric carbons, therefore unavailable for reaction. (G) Overall metabolism of glucose. The glycolic and gluconeogenesis pathways (yellow), showing the classic Embden–Meyerhof–Parnas pathway (EMP) and its variant Entner–Doudoroff pathway (ED; dashed box). This pathway integrates main pathways such as the Pentose phosphate pathway (PP; red shade), the tricarboxylic Krebs cycle, the photosynthetic Calvin cycle (green shade), and the glyconeogenesis/glycogenolysis pathways (blue shade). Other metabolic pathways are shown linked to this central energy metabolism (black dashed). Other molecules can serve as energy deposits (red letters). It is worth noting that glycogen is the energy closest storage molecule, directly linked to the initial point of glycolysis
